Caption: Experimental design. STZ was intraperitoneally injected at 8 weeks after NCD or HFD feeding. Rats with HFD/STZ treatment respectively received intragastric administration of ART, Met, and ART/Met combination for four consecutive weeks at 9 weeks after feeding. Animals were placed in metabolism cages, followed by measurement of metabolic parameters (urine output, food consumption, and water intake) at 12 weeks after feeding. Finally, rats were sacrificed at 4 weeks post drug treatment for various analyses. ART, artesunate; Met, metformin. Con, Normal control group; Dia, Untreated diabetic group; D-Art, ART-treated diabetic group; D-Met, Met-treated diabetic group; D-Com, ART/Met co-treated diabetic group.
Paper: Artesunate Combined With Metformin Ameliorate on Diabetes-Induced Xerostomia by Mitigating Superior Salivatory Nucleus and Salivary Glands Injury in Type 2 Diabetic Rats via the PI3K/AKT Pathway. Siqin Zhang, et al. Front Pharmacol. 2021;12:774674. PMC8722737, F1
Pathway figure: Artesunate Combined With Metformin Ameliorate on Diabetes-Induced Xerostomia by Mitigating Superior Salivatory Nucleus and Salivary Glands Injury in Type 2 Diabetic Rats via the PI3K/AKT Pathway
